slc48a1b (ZFIN:ZDB-GENE-030131-8226)
GO-CAM causal activity model. Organism: Danio rerio.

Annotated activities:
- slc48a1b acts causally upstream of or within erythrocyte development [PMID 18418376]